Curated chemical-gene interactions, Comparative Toxicogenomics Database
Organism: Rattus norvegicus

Interactions in context:
- [AKR1C14 protein co-treated with NADP co-treated with quinone] results in increased reduction of and affects the activity of the compound (PMID 21910479)
- CYP1B1 affects the metabolism of the compound (PMID 24025706)
- TNF protein inhibits the reaction [Benzo(a)pyrene results in increased abundance of the compound] (PMID 24025706)

Compound: benzo(a)pyrene-6,12-quinone (MeSH C014357)
